SynGO synapse annotation of Ppfia1
GO-CAM causal activity model. Organism: Rattus norvegicus.
Rationale: Fig. 6: Liprin-alpha 1 overexpression was shown to disrupt dendritic clustering and surface expression of AMPA receptors. Cultured hippocampal neurons were transfected at DIV14 with either liprin-alpha-1A or liprin-alpha 1, and doubled labeled at DIV20 for overexpressed liprin-alpha 1 and endogenous GluR2/3, endogenous PSD-95, endogenous surface GluR1, or endogenous surface GluR2. Transfected neurons were detected using anti- liprin- alpha 1 antibodies at a low dilution that allowed visualization of cells overexpressing liprin-alpha 1, but not of endogenous liprin- alpha1in untransfected cells. Fig. 7: Liprin-alpha1A was shown to inhibit surface expression of GluR2 but Not GluR1. The same methodology of Fig. 6 was used with cells triple labeled for overexpressed liprin-alpha1 or liprin-alpha1A, surface HA-GluR1 or surface HA-GluR2, and intracellular HA-GluR1 or HA-GluR2. The mammalian expression constructs for liprin-alpha 1 and liprin-alpha 1A and the mouse monoclonal liprin-alpha 1 antibody (1.77) were used from Serra-Pages et al., 1995.. Experimental description: Rat hippocampal neuron cultures were prepared from hippocampi dissected from E18 rat embryos as described (Goslin and Banker, 1991).

Annotated activities:
1. activity of Ppfia1 [PMID 11931740]
   part of: regulation of postsynaptic membrane neurotransmitter receptor levels (occurs in hippocampal formation) [PMID 11931740]
2. activity of Ppfia1 [PMID 11931740]
   part of: regulation of postsynaptic membrane neurotransmitter receptor levels (occurs in Schaffer collateral - CA1 synapse) [PMID 11931740]

Gene products: Ppfia1